# MUL1
Organism: Homo sapiens
Modification: sumoylation
Protein name: Mitochondrial ubiquitin ligase activator of NFKB 1

Substrates and sites (the sources may list a subunit or partner of the modifying enzyme):
DNM1L: Lys594 [SIGNOR; PMID 19638400]; Lys606 [SIGNOR; PMID 19638400]; Lys608 [SIGNOR; PMID 19638400]